# Flagellar assembly
KEGG reference pathway map02040
Class: Cellular Processes > Cell motility

[Orthologs on the map]
- flagellar basal body P-ring formation protein FlgA (flgA, K02386): E. coli flgA
- flagellar basal-body rod protein FlgB (flgB, K02387): E. coli flgB
- flagellar basal-body rod protein FlgC (flgC, K02388): E. coli flgC
- flagellar basal-body rod modification protein FlgD (flgD, K02389): E. coli flgD
- flagellar hook protein FlgE (flgE, K02390): E. coli flgE
- flagellar basal-body rod protein FlgF (flgF, K02391): E. coli flgF
- flagellar basal-body rod protein FlgG (flgG, K02392): E. coli flgG
- flagellar L-ring protein FlgH (flgH, K02393): E. coli flgH
- flagellar P-ring protein FlgI (flgI, K02394): E. coli flgI
- peptidoglycan hydrolase FlgJ (flgJ, K02395): E. coli flgJ
- flagellar hook-associated protein 1 (flgK, K02396): E. coli flgK
- flagellar hook-associated protein 3 FlgL (flgL, K02397): E. coli flgL
- negative regulator of flagellin synthesis FlgM (flgM, K02398): E. coli flgM
- flagellar biosynthesis protein FlgN (flgN, K02399): E. coli flgN
- flagellar biosynthesis protein FlhA (flhA, K02400): E. coli flhA
- flagellar biosynthesis protein FlhB (flhB, K02401): E. coli flhB
- flagellar transcriptional activator FlhC (flhC, K02402): E. coli flhC
- flagellar transcriptional activator FlhD (flhD, K02403): E. coli flhD
- RNA polymerase sigma factor FliA (fliA, whiG, K02405): E. coli fliA
- flagellin (fliC, hag, K02406): E. coli fliC
- flagellar hook-associated protein 2 (fliD, K02407): E. coli fliD
- flagellar hook-basal body complex protein FliE (fliE, K02408): E. coli fliE
- flagellar M-ring protein FliF (fliF, K02409): E. coli fliF
- flagellar motor switch protein FliG (fliG, K02410): E. coli fliG
- flagellar assembly protein FliH (fliH, K02411): E. coli fliH
- flagellum-specific ATP synthase (fliI, K02412) [EC 7.4.2.8]: E. coli fliI
- flagellar protein FliJ (fliJ, K02413): E. coli fliJ
- flagellar hook-length control protein FliK (fliK, K02414): E. coli fliK
- flagellar protein FliL (fliL, K02415): E. coli fliL
- flagellar motor switch protein FliM (fliM, K02416): E. coli fliM
- flagellar motor switch protein FliN (fliN, K02417): E. coli fliN
- flagellar protein FliO/FliZ (fliO, fliZ, K02418): E. coli fliO
- flagellar biosynthesis protein FliP (fliP, K02419): E. coli fliP
- flagellar biosynthesis protein FliQ (fliQ, K02420): E. coli fliQ
- flagellar biosynthesis protein FliR (fliR, K02421): E. coli fliR
- flagellar secretion chaperone FliS (fliS, K02422): E. coli fliS
- flagellar protein FliT (fliT, K02423): E. coli fliT
- L-cystine transport system substrate-binding protein (tcyA, tcyJ, K02424): E. coli tcyJ
- regulator of sigma S factor FliZ (fliZ, K02425): E. coli fliZ
- chemotaxis protein MotA (motA, K02556): E. coli motA
- chemotaxis protein MotB (motB, K02557): E. coli motB
- RNA polymerase primary sigma factor (rpoD, K03086): E. coli rpoD
- RNA polymerase sigma-54 factor (rpoN, K03092): E. coli rpoN
- flagellar protein FlhE (flhE, K03516): E. coli flhE
- outer membrane protein FlgP (flgP, K09860)
- chemotaxis protein MotC (motC, K10564)
- chemotaxis protein MotD (motD, K10565)
- sigma-54 dependent transcriptional regulator, flagellar regulatory protein (flrA, fleQ, K10941)
- two-component system, response regulator FlrC (flrC, fleR, K10943)
- flagellar biosynthesis protein FliR/FlhB (fliR-flhB, K13820)
- sodium-type polar flagellar protein MotX (motX, K21217)
- sodium-type flagellar protein MotY (motY, K21218)
- flagellar H-ring protein FlgT (flgT, K24343)
- flagellar H-ring protein FlgO (flgO, K24344)
- flagellar motility protein FlgQ (flgQ, K24346)

[Related pathways]
- Bacterial chemotaxis (map02030)
- Bacterial secretion system (map03070)

[References]
- Morimoto YV and Minamino T. Structure and function of the bi-directional bacterial flagellar motor. Biomolecules 4:217-34 (2014) doi:10.3390/biom4010217
- Aizawa SI. Bacterial flagella and type III secretion systems. FEMS Microbiol Lett 202:157-64 (2001) doi:10.1111/j.1574-6968.2001.tb10797.x
- Aldridge P and Hughes KT. Regulation of flagellar assembly. Curr Opin Microbiol 5:160-5 (2002) doi:10.1016/S1369-5274(02)00302-8
- Takekawa N et al. Structure and Energy-Conversion Mechanism of the Bacterial Na(+)-Driven Flagellar Motor. Trends Microbiol 28:719-731 (2020) doi:10.1016/j.tim.2020.03.010
- Liu R and Ochman H. Origins of flagellar gene operons and secondary flagellar systems. J Bacteriol 189:7098-104 (2007) doi:10.1128/JB.00643-07
- Osterman IA et al. Regulation of Flagellar Gene Expression in Bacteria. Biochemistry (Mosc) 80:1447-56 (2015) doi:10.1134/S000629791511005X
- Khan F et al. Motility of Vibrio spp.: regulation and controlling strategies. Appl Microbiol Biotechnol 104:8187-8208 (2020) doi:10.1007/s00253-020-10794-7
- PubMed ids linked to this entry: 11520608, 11934612, 17644605, 24970213, 26615435, 32781026, 32816086
